A drug

## Properties
* Formula: C14H11F3N2O2
* Exact mass: 296.0773
* Mol weight: 296.24

## Efficacy
* Analgesic, Anti-inflammatory

The drug described above: Flunixin (USAN/INN)
KEGG drug D04215

## Comment
* Anilinonicotinic acid derivative
* Chemical structure group: DG01533

## Cross-references
* CAS: 38677-85-9
* PubChem: 47206161
* PDB-CCD: JBO[PDBj]
* LigandBox: D04215
* NIKKAJI: J15.816J
